Protein: EXO1 (exonuclease 1)
Species: Homo sapiens
Database: PhosphoSitePlus regulatory sites
Protein type: EC 3.1.-.-; Hydrolase
UniProt: Q9UQ84

Modified sites with a known effect (4):
- S454 phosphorylation: SEGNKSLsFSEVFVP | function: protein degradation | PMID 18048416
- T621 phosphorylation: GLGDFSRtPSPSPST | function: protein degradation | PMID 18048416
- S714 phosphorylation: CNIKLLDsQSDQTSK | function: protein degradation | PMID 18048416
- S746 phosphorylation: PGLYKSSsADSLSTT | function: molecular association, regulation; protein conformation | process: chromatin organization, altered; signaling pathway regulation | protein binding: 14-3-3 beta (induced); 14-3-3 sigma (induced); 14-3-3 gamma (induced); 14-3-3 eta (induced) | note: Ca2+- CAMKK2-AMPK-Exo1 signaling pathway | PMID 22222486; 31053472
